Organism: Staphylococcus aureus (strain JH9)

Sub-pathway: 7,8-dihydroneopterin triphosphate from GTP
Step 1 of 1: GTP cyclohydrolase FolE2, gene folE2 (SaurJH9_0589), UniProt A5IQC0, EC 3.5.4.16
  GTP + H2O = 7,8-dihydroneopterin 3'-triphosphate + formate + H(+) [RHEA:17473]
  Evidence for the pathway: by sequence model

Pathway: 7,8-dihydroneopterin triphosphate biosynthesis (cofactor biosynthesis) in Staphylococcus aureus (strain JH9).
